The Uncharacterized Archaeal/Bacterial 3 - 5 TMS Protein (UAB3-5P) Family (TC 9.B.342)
============================================================

Transporter Classification Database family. Class 9: Incompletely Characterized Transport Systems; subclass 9.B: Putative transport proteins.

The Uncharacterized Archaeal/Bacterial 3 - 5 TMS Protein (UAB3-5P) Family

This family consists of proteins of uncertain topology, but with 3 - 5 probable TMSs.